1,2-Diacyl-sn-glycerol (cpd11423) in ModelSEED biochemistry

formula C5H6O5R2, charge 0, mass 148.0; SMILES *C(=O)OCC(CO)OC(*)=O

Synonyms: 1,2-Diacylglycerol (E.coli); 1,2-diacylglycerol; 1-2-Diglycerides; D-1,2-Diacylglycerol; DAG; DIACYLGLYCEROL; Diacylglycerol; Diglyceride

KEGG C00165; MetaCyc 1-2-Diglycerides, DIACYLGLYCEROL; BiGG 12dgr_EC

Formed in:
- H2O + 0.01 1,2-diacyl-sn-glycerol 3-phosphate <=> Phosphate + 0.01 1,2-Diacyl-sn-glycerol (rxn05270)
- H2O + Lecithin <=> H+ + Phosphocholine + 1,2-Diacyl-sn-glycerol (rxn05964, EC 3.1.4.3)
- 2-Glyceride + Acyl-CoA <=> CoA + 1,2-Diacyl-sn-glycerol (rxn05989, EC 2.3.1.22)
- H2O + Triglyceride <=> Carboxylic acid + 1,2-Diacyl-sn-glycerol (rxn05990, EC 3.1.1.3, 3.1.1.34)
- H2O + Phosphatidylglycerol <=> H+ + Glycerol-3-phosphate + 1,2-Diacyl-sn-glycerol (rxn06079, EC 3.1.4.3)
- H2O + Phosphatidylethanolamine <=> H+ + Phosphoethanolamine + 1,2-Diacyl-sn-glycerol (rxn06087, EC 3.1.4.3)
- H2O + 1,2-diacyl-sn-glycerol 3-phosphate <=> Phosphate + 1,2-Diacyl-sn-glycerol (rxn06138, EC 3.1.3.4, 3.1.3.81)
- CoA + Triglyceride <=> 1,2-Diacyl-sn-glycerol + Acyl-CoA (rxn06145, EC 2.3.1.20)
- H2O + 1-Phosphatidyl-myo-inositol <=> H+ + Inositol 1-phosphate + 1,2-Diacyl-sn-glycerol (rxn06362, EC 3.1.4.3, 4.6.1.13)
- 1-Phosphatidyl-myo-inositol <=> D-myo-Inositol 1,2-cyclic phosphate + 1,2-Diacyl-sn-glycerol (rxn06368, EC 4.6.1.13)
- H2O + Phosphatidylinositol-4,5-bisphosphate <=> H+ + Ins(1,4,5)P3 + 1,2-Diacyl-sn-glycerol (rxn06378, EC 3.1.4.11)
- Glyceride + Acyl-CoA <=> CoA + 1,2-Diacyl-sn-glycerol (rxn06474, EC 2.3.1.22)
- Glyceride + Dehydroacyl-CoA <=> CoA + 1,2-Diacyl-sn-glycerol (rxn06475, EC 2.3.1.22)
- 2-Glyceride + Dehydroacyl-CoA <=> CoA + 1,2-Diacyl-sn-glycerol (rxn06502, EC 2.3.1.22)
- 3beta-Hydroxysterol + Triglyceride <=> 3beta-Hydroxysterol ester + 1,2-Diacyl-sn-glycerol (rxn06569, EC 2.3.1.77)
- 2 MGDG <=> 1,2-Diacyl-sn-glycerol + DGDG (rxn06702, EC 2.4.1.184)
- Phosphatidylglycerol + Membrane-derived-oligosaccharide D-glucose <=> 1,2-Diacyl-sn-glycerol + Membrane-derived-oligosaccharide 6-(glycerophospho)-D-glucose (rxn06715, EC 2.7.8.20)
- Phosphatidylglycerol + Diglucosyl-diacylglycerol <=> 1,2-Diacyl-sn-glycerol + Glycerophosphoglycoglycerolipid (rxn06850, EC 2.7.8.20)
- Phosphatidylethanolamine <=> 1,2-Diacyl-sn-glycerol (rxn06999, EC 2.7.-.-)
- D-Glucosaminylphosphatidylinositol <=> 1,2-Diacyl-sn-glycerol + 6-(alpha-D-Glucosaminyl)-1D-myo-inositol 1,2-cyclic phosphate (rxn07451, EC 4.6.1.14)
- CMP + H+ + Phosphatidylethanolamine (Ecoli) <=> CDPethanolamine + 1,2-Diacyl-sn-glycerol (rxn10077, EC 2.7.8.1)
- 15 H2O + Glycerol-3-phosphate + 15 Phosphatidylglycerol <=> 15 1,2-Diacyl-sn-glycerol + (glycerol phosphate)(16) (rxn11313)
- H2O + Triglyceride <=> 1,2-Diacyl-sn-glycerol + generic fatty acid chain of triacylglycerol (rxn12348)
- H2O + Triglyceride <=> H+ + 1,2-Diacyl-sn-glycerol + acyl-acid (rxn13095)
- Ceramide + Lecithin <=> Sphingomyelin + 1,2-Diacyl-sn-glycerol (rxn14381, EC 2.7.8.27)
- ACYL-COA + CPD-409 <=> CoA + 1,2-Diacyl-sn-glycerol (rxn17383, EC 2.3.1.22)
- 3-Beta-Hydroxysterols + Triacylglycerols <=> 1,2-Diacyl-sn-glycerol + 3-Beta-Hydroxysterol-Esters (rxn17482, EC 2.3.1.77)
- Lecithin + Ceramides <=> 1,2-Diacyl-sn-glycerol + Sphingomyelins (rxn17724, EC 2.7.8.27)
- L-1-phosphatidyl-inositols <=> D-myo-Inositol 1,2-cyclic phosphate + 1,2-Diacyl-sn-glycerol (rxn17859, EC 4.6.1.13)
- H2O + PHOSPHATIDYL-MYO-INOSITOL-45-BISPHOSPHA <=> H+ + Ins(1,4,5)P3 + 1,2-Diacyl-sn-glycerol (rxn17860, EC 3.1.4.11)
- H2O + Triacylglycerols <=> 1,2-Diacyl-sn-glycerol + Carboxylates (rxn20047, EC 3.1.1.34)
- L-1-PHOSPHATIDYL-GLYCEROL + MDO-D-Glucoses <=> 1,2-Diacyl-sn-glycerol + MDO-6-Glycerophospho-D-Glucoses (rxn20524, EC 2.7.8.20)
- H2O + L-PHOSPHATIDATE <=> Phosphate + 1,2-Diacyl-sn-glycerol (rxn20571, EC 3.1.3.4)
- H2O + L-1-PHOSPHATIDYL-GLYCEROL <=> H+ + Glycerol-3-phosphate + 1,2-Diacyl-sn-glycerol (rxn21131)
- 2 D-Galactosyl-12-diacyl-glycerols <=> 1,2-Diacyl-sn-glycerol + CPD-10363 (rxn22718, EC 2.4.1.184)
- H2O + CPD-1108 <=> H+ + Inositol 1,4-bisphosphate + 1,2-Diacyl-sn-glycerol (rxn23591, EC 3.1.4.11)
- L-1-phosphatidyl-inositols + Plant-Ceramides-I <=> 1,2-Diacyl-sn-glycerol + Inositolphosphoryl-Ceramides (rxn24445)
- CPD-10363 + D-Galactosyl-12-diacyl-glycerols <=> 1,2-Diacyl-sn-glycerol + CPD-10364 (rxn25788, EC 2.4.1.184)
- 2 D-Galactosyl-12-diacyl-glycerols <=> 1,2-Diacyl-sn-glycerol + Galactosyl-galactosyl-diacyl-glycerols (rxn25955, EC 2.4.1.184)
- kdo2-lipid iva + L-1-PHOSPHATIDYL-ETHANOLAMINE <=> 1,2-Diacyl-sn-glycerol + phosphatidylethanolamine-KDO2-lipidA (rxn26084, EC 2.7.8.42)
- 1,2-Diacyl-sn-glycerol [outside] <=> 1,2-Diacyl-sn-glycerol [inside] (rxn29884)
- Phosphatidylethanolamine + G00149 <=> 1,2-Diacyl-sn-glycerol + G13044 (rxn34322)
- Phosphatidylinositol <=> D-myo-Inositol 1,2-cyclic phosphate + 1,2-Diacyl-sn-glycerol (rxn39394)
- Phosphatidylethanolamine + (GlcN)1(Ino(acyl)-P)1(Man)1 <=> 1,2-Diacyl-sn-glycerol + (GlcN)1(Ino(acyl)-P)1(Man)1(EtN)1(P)1 (rxn39530)
- Phosphatidylethanolamine + (GlcN)1(Ino(acyl)-P)1(Man)4(EtN)1(P)1 <=> 1,2-Diacyl-sn-glycerol + (GlcN)1(Ino(acyl)-P)1(Man)4(EtN)2(P)2 (rxn39532)
- Phosphatidylethanolamine + (GlcN)1(Ino(acyl)-P)1(Man)4(EtN)2(P)2 <=> 1,2-Diacyl-sn-glycerol + (GlcN)1(Ino(acyl)-P)1(Man)4(EtN)3(P)3 (rxn39533)
- Phosphatidylethanolamine + (GlcN)1(Ino(acyl)-P)1(Man)3(EtN)1(P)1 <=> 1,2-Diacyl-sn-glycerol + (GlcN)1(Ino(acyl)-P)1(Man)3(EtN)2(P)2 (rxn39885)
- H2O + SULFOQUINOVOSYLDIACYLGLYCEROL <=> 1,2-Diacyl-sn-glycerol + sulfoquinovose (rxn41105, EC 3.2.1.199)
- CELLULOSE + 2 L-1-PHOSPHATIDYL-ETHANOLAMINE <=> 2 1,2-Diacyl-sn-glycerol + phosphoethanolamine-cellulose (rxn41182)
- CPD3DJ-82 + L-1-phosphatidyl-inositols <=> 1,2-Diacyl-sn-glycerol + Inositolphosphoryl-Ceramides (rxn41363)
- L-1-PHOSPHATIDYL-GLYCEROL + Gro-P-Glc2-DAG <=> 1,2-Diacyl-sn-glycerol (rxn41430, EC 2.7.8.M4)
- H+ + lipid A-core + L-1-PHOSPHATIDYL-ETHANOLAMINE <=> 1,2-Diacyl-sn-glycerol + lipid A-core-pyrophosphoethanolamine (rxn42910)
- H+ + L-1-PHOSPHATIDYL-ETHANOLAMINE + Lipid-A-1-2-aminoethyl-PP <=> 1,2-Diacyl-sn-glycerol + Lipid-A-1-4prime-2-aminoethyl-PP (rxn43193, EC 2.7.8.43)
- H2O + L-1-phosphatidyl-inositols <=> H+ + Inositol 1-phosphate + 1,2-Diacyl-sn-glycerol (rxn43382, EC 3.1.4.11)
- L-1-PHOSPHATIDYL-ETHANOLAMINE + CPD-16398 <=> 1,2-Diacyl-sn-glycerol + CPD-16401 (rxn43428)
- Diglucosyl-diacylglycerol + L-1-PHOSPHATIDYL-GLYCEROL <=> 1,2-Diacyl-sn-glycerol + Gro-P-Glc2-DAG (rxn43666, EC 2.7.8.M3)
- H2O + Triglyceride <=> 1,2-Diacyl-sn-glycerol + Fatty-Acids (rxn43753)
- Alpha-hydroxyphytoceramides + L-1-phosphatidyl-inositols <=> 1,2-Diacyl-sn-glycerol + IPC (rxn44436)
- H+ + Diphosphoryl hexaacyl lipid A + L-1-PHOSPHATIDYL-ETHANOLAMINE <=> 1,2-Diacyl-sn-glycerol + Lipid-A-1-2-aminoethyl-PP (rxn45482)
- CPD-10364 + D-Galactosyl-12-diacyl-glycerols <=> 1,2-Diacyl-sn-glycerol + Tetragalactosyldiacylglycerol (rxn45612)
- H+ + lipid A-core + L-1-PHOSPHATIDYL-ETHANOLAMINE <=> 1,2-Diacyl-sn-glycerol + galactosyl-(glucosyl)3-(heptosyl)4-Kdo2-lipid A-bisphosphate-phosphoethanolamine (rxn46908)
- H+ + Diphosphoryl hexaacyl lipid A + L-1-PHOSPHATIDYL-ETHANOLAMINE <=> 1,2-Diacyl-sn-glycerol + Lipid-A-4prime-2-aminoethyl-PP (rxn46910)
- kdo2-lipid a + L-1-PHOSPHATIDYL-ETHANOLAMINE <=> 1,2-Diacyl-sn-glycerol + phosphoethanolamine KDO(2)-lipid (A) (rxn47625)
- L-1-phosphatidyl-inositols + MIPC <=> 1,2-Diacyl-sn-glycerol + M(IP)2C (rxn47905)
- H2O + Triacylglycerols <=> 1,2-Diacyl-sn-glycerol + Fatty-Acids (rxn48233)
- L-1-PHOSPHATIDYL-GLYCEROL + MDO-D-Glucoses <=> H+ + 1,2-Diacyl-sn-glycerol + CPD-16400 (rxn48318, EC 2.7.8.20)
- H2O + SULFOQUINOVOSYLDIACYLGLYCEROL <=> 1,2-Diacyl-sn-glycerol + 6-sulfo-alpha-D-quinovose (rxn57709)
- Ceramides + L-1-phosphatidyl-inositols <=> 1,2-Diacyl-sn-glycerol + an inositol-1-phosphoceramide (rxn57807)
- 2 L-1-PHOSPHATIDYL-ETHANOLAMINE + P. gingivalis (alpha-D-mannosyl)4-[allosaminyl]-phosphoglycerol-lipid A (penta-acylated) <=> 2 1,2-Diacyl-sn-glycerol + P. gingivalis uncapped core I-lipid A (penta-acylated) (rxn58342)
- L-1-phosphatidyl-inositols + (4R)-4-hydroxy-N-[(2R)-2-hydroxy-very-long-chain-acyl]-1-O-{[6-O-(alpha-D-mannosyl)-1D-myo-inositol-1-O-yl]hydroxyphosphoryl}sphinganine <=> 1,2-Diacyl-sn-glycerol + (4R)-4-hydroxy-N-[(2R)-2-hydroxy-very-long-chain-acyl]-1-O-[hydroxy(6-O-{6-O-[(1D-myo-inositol-1-O-yl)phosphoryl]-alpha-D-mannosyl}-1D-myo-inositol-1-O-yl)hydroxyphosphoryl]sphinganine (rxn58707)
- L-1-PHOSPHATIDYL-ETHANOLAMINE + alpha-D-Kdo-(2->4)-alpha-D-Kdo-(2->6)-dephospho-lipid A (H. pylori) <=> 1,2-Diacyl-sn-glycerol + alpha-D-Kdo-(2->4)-alpha-D-Kdo-(2->6)-1-PEtN-lipid A (H. pylori) (rxn59122)
- H+ + L-1-PHOSPHATIDYL-ETHANOLAMINE + core oligosaccharide-lipid A (E. coli K-12 core type) (no GlcNAc) <=> 1,2-Diacyl-sn-glycerol + galactosyl-(glucosyl)3-(heptosyl)4-Kdo2-lipid A-bisphosphate-phosphoethanolamine (rxn59729)
- L-1-phosphatidyl-inositols + a very-long-chain (2'R)-2'-hydroxy-phytoceramide <=> 1,2-Diacyl-sn-glycerol + IPC (rxn59963)
- L-1-PHOSPHATIDYL-ETHANOLAMINE + core oligosaccharide-lipid A (E. coli K-12 core type) (no GlcNAc) <=> 1,2-Diacyl-sn-glycerol + lipid A-core oligosaccharide phosphoethanolamine (KdoII) (rxn60343)
- H+ + L-1-PHOSPHATIDYL-ETHANOLAMINE + core oligosaccharide-lipid A (E. coli K-12 core type) (no GlcNAc) <=> 1,2-Diacyl-sn-glycerol + lipid A-core-pyrophosphoethanolamine (rxn60641)
- 1,2-Diacyl-sn-glycerol + Lecithin <=> 1,2-Diacyl-sn-glycerol + Lecithin (rxn60780)
Consumed in:
- 2 UDP-glucose + 0.01 1,2-Diacyl-sn-glycerol <=> 2 UDP + 2 H+ + 0.01 d12dg_BS (rxn05282)
- UDP-glucose + 0.01 1,2-Diacyl-sn-glycerol <=> UDP + H+ + 0.01 m12dg_BS (rxn05283)
- 3 UDP-glucose + 0.01 1,2-Diacyl-sn-glycerol <=> 3 UDP + 3 H+ + 0.01 t12dg_BS (rxn05284)
- CDPcholine + 1,2-Diacyl-sn-glycerol <=> CMP + H+ + Lecithin (rxn05971, EC 2.7.8.2)
- CDPethanolamine + 1,2-Diacyl-sn-glycerol <=> CMP + H+ + Phosphatidylethanolamine (rxn06092, EC 2.7.8.1)
- ATP + 1,2-Diacyl-sn-glycerol <=> ADP + H+ + 1,2-diacyl-sn-glycerol 3-phosphate (rxn06139, EC 2.7.1.107)
- H2O + 1,2-Diacyl-sn-glycerol <=> Carboxylic acid + Glyceride (rxn06217, EC 3.1.1.3, 3.1.1.79)
- H2O + 1,2-Diacyl-sn-glycerol <=> Carboxylic acid + 2-Glyceride (rxn06218, EC 3.1.1.3)
- UDP-glucose + 1,2-Diacyl-sn-glycerol <=> UDP + H+ + Glcbeta1->3acyl2Gro (rxn06219, EC 2.4.1.157, 2.4.1.336)
- UDP-galactose + 1,2-Diacyl-sn-glycerol <=> UDP + H+ + MGDG (rxn06220, EC 2.4.1.46)
- Cholesterol + 1,2-Diacyl-sn-glycerol <=> Glyceride + Cholesterol ester (rxn06221, EC 2.3.1.73)
- Sterol + 1,2-Diacyl-sn-glycerol <=> Glyceride + Steryl ester (rxn06222, EC 2.3.1.73)
- 1,2-Diacyl-sn-glycerol + Dehydroacyl-CoA <=> CoA + Triglyceride (rxn06223, EC 2.3.1.20)
- CMPciliatine + 1,2-Diacyl-sn-glycerol <=> CMP + H+ + Diacylglyceryl-2-aminoethylphosphonate (rxn06811, EC 2.7.8.1)
- CMP-2-trimethylaminoethylphosphonate + 1,2-Diacyl-sn-glycerol <=> CMP + H+ + Diacylglyceryl-2-trimethylaminoethylphosphonate (rxn06812, EC 2.7.8.2)
- 1,2-Diacyl-sn-glycerol + Phospholipid <=> Triglyceride + Lysophospholipid (rxn06901, EC 2.3.1.158)
- UDP-6-sulfoquinovose + 1,2-Diacyl-sn-glycerol <=> UDP + H+ + SQDG (rxn07172, EC 2.4.1.-)
- ATP + 0.01 1,2-Diacyl-sn-glycerol <=> ADP + H+ + 0.01 1,2-diacyl-sn-glycerol 3-phosphate (rxn10018, EC 2.7.1.107)
- 1,2-Diacyl-sn-glycerol + generic acyl-coa for triacylglycerols <=> CoA + Triglyceride (rxn12345)
- UDP-glucose + 1,2-Diacyl-sn-glycerol <=> UDP + H+ + m12dg_BS (rxn12667)
- 1,2-Diacyl-sn-glycerol + inositol-phosphoryl-D-ceramide <=> Ceramide + 1-Phosphatidyl-myo-inositol (rxn13015)
- 1,2-Diacyl-sn-glycerol + inositol-phosphoryl-P-ceramide <=> Ceramide II + 1-phosphatidyl-P-myo-inositol (rxn13016)
- 1,2-Diacyl-sn-glycerol + Lecithin <=> CoA + glycerophosphatidylcholine (rxn13025)
- 1,2-Diacyl-sn-glycerol + Phospholipids <=> Lysophospholipids + Triacylglycerols (rxn17462, EC 2.3.1.158)
- 1,2-Diacyl-sn-glycerol + Sterols <=> CPD-504 + Steryl-Esters (rxn17480, EC 2.3.1.73)
- 1,2-Diacyl-sn-glycerol + UDP-GLUCOSE <=> UDP + H+ + CPD-168 (rxn17534, EC 2.4.1.157)
- UDP-galactose + 1,2-Diacyl-sn-glycerol <=> UDP + H+ + D-Galactosyl-12-diacyl-glycerols (rxn17600, EC 2.4.1.46)
- H2O + 1,2-Diacyl-sn-glycerol <=> CPD-504 + Fatty-Acids (rxn17773)
- 1,2-Diacyl-sn-glycerol + ACYL-COA <=> CoA + Triacylglycerols (rxn19468, EC 2.3.1.20)
- ATP + 1,2-Diacyl-sn-glycerol <=> ADP + H+ + L-PHOSPHATIDATE (rxn19470, EC 2.7.1.107)
- CDPethanolamine + 1,2-Diacyl-sn-glycerol <=> CMP + H+ + L-1-PHOSPHATIDYL-ETHANOLAMINE (rxn19681, EC 2.7.8.1)
- UDP-6-sulfoquinovose + 1,2-Diacyl-sn-glycerol <=> UDP + H+ + SULFOQUINOVOSYLDIACYLGLYCEROL (rxn22649)
- S-Adenosyl-L-methionine + 1,2-Diacyl-sn-glycerol <=> H+ + 5-Methylthioadenosine + Diacylglycerolhomoserines (rxn22792)
- 2 1,2-Diacyl-sn-glycerol <=> CPD-409 + Triacylglycerols (rxn22841, EC 2.3.1.-)
- H2O + 1,2-Diacyl-sn-glycerol <=> Fatty-Acids + Monoacylglycerols (rxn22902, EC 3.1.1.-)
- CTP + 1,2-Diacyl-sn-glycerol <=> H+ + CDP + L-PHOSPHATIDATE (rxn23276, EC 2.7.1.174)
- 1,2-Diacyl-sn-glycerol + Lecithin <=> 2-Lysophosphatidylcholines + Triacylglycerols (rxn23718, EC 2.3.1.158)
- CDP-N-methylethanolamine + 1,2-Diacyl-sn-glycerol <=> CMP + H+ + CPD-405 (rxn26756, EC 2.7.8.-)
- 1,2-Diacyl-sn-glycerol + CDP-N-dimethylethanolamine <=> CMP + H+ + CPD-160 (rxn26773, EC 2.7.8.-)
- S-Adenosyl-L-methionine + 1,2-Diacyl-sn-glycerol <=> S-Adenosyl-homocysteine + CPD4LZ-25 (rxn28875)
- UDP-glucose + 1,2-Diacyl-sn-glycerol <=> UDP + H+ + 1,2-Diacyl-3-O-(alpha-D-glucopyranosyl)-sn-glycerol (rxn41394, EC 2.4.1.337)
- 1,2-Diacyl-sn-glycerol + Sterols <=> Steryl-Esters + 1-Acyl-sn-glycerols (rxn42604, EC 2.3.1.73)
- UDP-6-sulfoquinovose + 1,2-Diacyl-sn-glycerol <=> UDP + H+ (rxn44636, EC 2.4.1.M2)
- H2O + 1,2-Diacyl-sn-glycerol <=> CPD-409 + Fatty-Acids (rxn45336, EC 3.1.1.34)
- H2O + 1,2-Diacyl-sn-glycerol <=> Fatty-Acids + 1-Acyl-sn-glycerols (rxn47001)
- 1,2-Diacyl-sn-glycerol + UDP-D-galactopyranose <=> UDP + H+ + D-Galactosyl-12-diacyl-glycerols (rxn47295)